A lipid-related gene of Mus musculus (LIPID MAPS Proteome Database).

EC Number: 3.6.1.52
Catalytic Activity: Diphospho-myo-inositol polyphosphate + H(2)O = myo-inositol polyphosphate + phosphate. {ECO:0000269 PubMed:12689335}.
Catalytic Activity: P(1),P(5)-bis(5'-adenosyl)pentaphosphate + H(2)O = adenosine 5'-tetraphosphate + AMP. {ECO:0000269 PubMed:12689335}.
Catalytic Activity: P(1),P(6)-bis(5'-adenosyl)hexaphosphate + H(2)O = adenosine 5'-pentaphosphate + AMP. {ECO:0000269 PubMed:12689335}.
Cofactor: Name=Mg(2+); Xref=ChEBI:CHEBI:18420; Evidence={ECO:0000250}; Name=Mn(2+); Xref=ChEBI:CHEBI:29035; Evidence={ECO:0000250}; Note=Binds 3 Mg(2+) or Mn(2+) ions per subunit. Mn(2+) may be the true cofactor in vivo. {ECO:0000250};
Function: Cleaves a beta-phosphate from the diphosphate groups in PP-InsP5 (diphosphoinositol pentakisphosphate), suggesting that it may play a role in signal transduction. Also able to catalyze the hydrolysis of dinucleoside oligophosphates, with Ap6A and Ap5A being the preferred substrates. The major reaction products are ADP and p4a from Ap6A and ADP and ATP from Ap5A. Also able to hydrolyze 5-phosphoribose 1-diphosphate; however, the relevance of such activity in vivo remains unclear.
Similarity: Belongs to the Nudix hydrolase family. DIPP subfamily. {ECO:0000305}.
Similarity: Contains 1 nudix hydrolase domain. {ECO:0000255 PROSITE-ProRule:PRU00794}.
Subcellular Location: Cytoplasm {ECO:0000250}.
Tissue Specificity: Mainly expressed in testis, liver kidney and, at lower level, in heart, brain, spleen, lung and skeletal muscle. {ECO:0000269 PubMed:12689335}.
Reactome pathways: Inositol phosphate metabolism; Metabolism; Synthesis of pyrophosphates in the cytosol
GO function: diphosphoinositol-polyphosphate diphosphatase activity (IEA); inositol-1,5-bisdiphosphate-2,3,4,6-tetrakisphosphate 1-diphosphatase activity (IEA); inositol-1,5-bisdiphosphate-2,3,4,6-tetrakisphosphate 5-diphosphatase activity (IEA); inositol-1-diphosphate-2,3,4,5,6-pentakisphosphate diphosphatase activity (IEA); inositol-3,5-bisdiphosphate-2,3,4,6-tetrakisphosphate 5-diphosphatase activity (IEA); inositol-3-diphosphate-1,2,4,5,6-pentakisphosphate diphosphatase activity (IEA); inositol-5-diphosphate-1,2,3,4,6-pentakisphosphate diphosphatase activity (IEA); inositol diphosphate tetrakisphosphate diphosphatase activity (IEA); metal ion binding (IEA)
GO component: cytoplasm (IEA)
Domains: NUDIX hydrolase; NUDIX hydrolase domain; NUDIX hydrolase domain-like; NUDIX hydrolase, conserved site

This is Nudt10, nudix (nucleoside diphosphate linked moiety X)-type motif 10 (Mus musculus).